Phospholipid metabolism in Brucella melitensis biotype 2 (strain ATCC 23457)

Class: Lipid metabolism

Member: Phosphate acyltransferase, gene plsX (BMEA_A0814), UniProt C0RIB2, EC 2.3.1.274
  a fatty acyl-[ACP] + phosphate = an acyl phosphate + holo-[ACP] [RHEA:42292]
  Location: Cytoplasm
  Function: Catalyzes the reversible formation of acyl-phosphate (acyl-PO(4)) from acyl-[acyl-carrier-protein] (acyl-ACP). This enzyme utilizes acyl-ACP as fatty acyl donor, but not acyl-CoA.
  Evidence for the pathway: by sequence model
Member: Glycerol-3-phosphate acyltransferase, gene plsY (BMEA_B0576), UniProt C0RLC2, EC 2.3.1.275
  an acyl phosphate + sn-glycerol 3-phosphate = a 1-acyl-sn-glycero-3-phosphate + phosphate [RHEA:34075]
  Location: Cell inner membrane; Multi-pass membrane protein
  Function: Catalyzes the transfer of an acyl group from acyl-phosphate (acyl-PO(4)) to glycerol-3-phosphate (G3P) to form lysophosphatidic acid (LPA). This enzyme utilizes acyl-phosphate as fatty acyl donor, but not acyl-CoA or acyl-ACP.
  Evidence for the pathway: by sequence model
